One subsystem of iAF1260b, a genome-scale metabolic model of Escherichia coli str. K-12 substr. MG1655: 9 reactions and 36 genes.
The model file names no subsystems; reactions are grouped by the subsystem or pathway that their identifiers have in BiGG, VMH, KEGG or MetaCyc, so a group may be only a fragment of its pathway.

1. Acetate kinase, EC 2.7.2.15, 2.7.2.1
   Acetate + ATP <=> Acetyl phosphate + ADP  (cytosol)
   Genes: purT [b1849] or ackA [b2296] or tdcD [b3115]
   Rhea 11354, 11355; KEGG R00315; MetaNetX MNXR95269

2. Phosphotransacetylase, EC 2.3.1.8
   Acetyl-CoA + Phosphate <=> Acetyl phosphate + CoA  (cytosol)
   Genes: pta [b2297] or eutD [b2458]
   Rhea 19521, 19523; KEGG R00230; MetaNetX MNXR103319

3. Alcohol dehydrogenase (ethanol), EC 1.1.1.71, 1.1.1.1
   Ethanol + NAD+ <=> Acetaldehyde + H+ + NADH  (cytosol)
   Genes: adhP [b1478] or frmA [b0356] or adhE [b1241]
   Rhea 25292, 25290; KEGG R00754; MetaNetX MNXR95725

4. Acetaldehyde dehydrogenase (acetylating), EC 1.2.1.10
   Acetaldehyde + CoA + NAD+ <=> Acetyl-CoA + H+ + NADH  (cytosol)
   Genes: adhE [b1241] or mhpF [b0351]
   Rhea 23290, 23291; KEGG R00228; MetaNetX MNXR95210

5. Acetyl-CoA synthetase, EC 6.2.1.1
   Acetate + ATP + CoA => Acetyl-CoA + AMP + Diphosphate  (cytosol)
   Genes: acs [b4069]
   Rhea 23179, 23178; KEGG R00235; MetaNetX MNXR95413

6. D-lactate dehydrogenase, EC 1.1.1.28
   D-Lactate + NAD+ <=> H+ + NADH + Pyruvate  (cytosol)
   Genes: dld [b2133] or ldhA [b1380]
   Rhea 16370, 16371; KEGG R00704; MetaNetX MNXR101037

7. Pyruvate formate lyase, EC 2.3.1.54
   CoA + Pyruvate => Acetyl-CoA + Formate  (cytosol)
   Genes: (pflB [b0903] and pflA [b0902]) or ((pflB [b0903] and pflA [b0902]) and grcA [b2579]) or (pflD [b3951] and pflC [b3952]) or (tdcE [b3114] and pflA [b0902])
   Rhea 11847, 11845; KEGG R00212; MetaNetX MNXR102514

8. Formate-hydrogen lyase
   Formate + H+ => CO2 + Hydrogen  (cytosol)
   Genes: (fdhF [b4079] and (hycE [b2721] and hycG [b2719] and hycF [b2720] and hycC [b2723] and hycD [b2722] and hycB [b2724])) or (fdhF [b4079] and (hyfB [b2482] and hyfA [b2481] and hyfE [b2485] and hyfJ [b2490] and hyfH [b2488] and hyfI [b2489] and hyfG [b2487] and hyfF [b2486] and hyfC [b2483] and hyfD [b2484]))
   Rhea 27611, 27610; MetaNetX MNXR99594 Closed in the default model.

9. Oxaloacetate decarboxylase, EC 4.1.1.3, 1.1.1.38, 1.1.1.40
   H+ + Oxaloacetate => CO2 + Pyruvate  (cytosol)
   Genes: eda [b1850]
   Rhea 15641, 15642; KEGG R00217; MetaNetX MNXR102097

Genes: adhE, mhpF, purT, ackA, tdcD, adhP, frmA, acs, fdhF, hycE, hycG, hycF, hycC, hycD, hycB, hyfB, hyfA, hyfE, hyfJ, hyfH, hyfI, hyfG, hyfF, hyfC, hyfD, dld, ldhA, eda, pflB, pflA, grcA, pflD, pflC, tdcE, pta, eutD

Subsystem: Pyruvate metabolism